# Phosphoglycerate kinase (PGK1, YCR012W, UniProt P00560)

Organism: Saccharomyces cerevisiae S288C
EC: 2.7.2.3
Location: Cytoplasm
General function: Involved in phosphoglycerate kinase activity
Specific function: ATP + 3-phospho-D-glycerate = ADP + 3-phospho- D-glyceroyl phosphate

## Pathways
Glycolysis / Gluconeogenesis (ec00010)

## Reactions
Glyceric acid 1,3-biphosphate + ADP => 3-Phosphoglyceric acid + Adenosine triphosphate
Adenosine triphosphate + 3-phospho-D-glyceric acid <=> 3-phospho-D-glyceroyl dihydrogen phosphate + ADP

## Metabolites
Adenosine triphosphate; Glyceric acid 1,3-biphosphate; 3-Phosphoglyceric acid; 3-phospho-D-glyceroyl dihydrogen phosphate; 3-phospho-D-glyceric acid; ADP

## Gene Ontology
Function: phosphoglycerate kinase activity; catalytic activity; transferase activity; transferase activity, transferring phosphorus-containing groups; kinase activity
Process: metabolic process; small molecule metabolic process; alcohol metabolic process; monosaccharide metabolic process; hexose metabolic process; glucose metabolic process; glucose catabolic process; glycolysis

## References
PMID 6296791, PMID 1626432, PMID 1574125, PMID 7287307, PMID 6347186, PMID 6281737, PMID 9509572, PMID 1628654, PMID 11502169, PMID 14562106, PMID 15665377, PMID 17330950, PMID 17287358, PMID 17563356, PMID 18407956, PMID 6765200, PMID 8672447